Equation: fluoroacetaldehyde + L-threonine = 4-fluoro-L-threonine + acetaldehyde
Left side:
- fluoroacetaldehyde: CHEBI:14272; formula C2H3FO, charge 0; SMILES O=CCF
- L-threonine [L-threonine zwitterion]: CHEBI:57926; formula C4H9NO3, charge 0; SMILES C[C@@H](O)[C@H]([NH3+])C(=O)[O-]
Right side:
- 4-fluoro-L-threonine [4-fluoro-L-threonine zwitterion]: CHEBI:57264; formula C4H8FNO3, charge 0; SMILES [NH3+][C@H](C(=O)[O-])[C@H](O)CF
- acetaldehyde: CHEBI:15343; formula C2H4O, charge 0; SMILES CC=O
Reaction SMILES (left to right): [H]C(=O)CF.C[C@@H](O)[C@H]([NH3+])C(=O)[O-]>>[NH3+][C@H](C(=O)[O-])[C@H](O)CF.[H]C(C)=O
Status: approved, chemically balanced.

Enzymes curated in Swiss-Prot (1 proteins, 1 organisms):
- Streptantibioticus cattleyicolor (Streptomyces cattleya): (B6VP39; experimental; PMID:19101471)

Literature: PMID:19101471, PMID:12404452, PMID:12738270

Enzyme classification: EC 2.2.1.8, fluorothreonine transaldolase
Gene Ontology function: GO:0033806 fluorothreonine transaldolase activity
Cross-references: MetaCyc RXN-11747; KEGG R07247
Rhea entry RHEA:11748.
